RHEA:67684: a long-chain fatty acid(in) + ATP + H2O = a long-chain fatty acid(out) + ADP + phosphate + H(+)

Left side:
- a long-chain fatty acid [long-chain fatty acid anion] (inside): CHEBI:57560; formula CO2R, charge -1; SMILES *C(=O)[O-]
- ATP [ATP(4−)]: CHEBI:30616; formula C10H12N5O13P3, charge -4; SMILES Nc1ncnc2c1ncn2[C@@H]1O[C@H](COP(=O)([O-])OP(=O)([O-])OP(=O)([O-])[O-])[C@@H](O)[C@H]1O
- H2O [water]: CHEBI:15377; formula H2O, charge 0; SMILES O
Right side:
- a long-chain fatty acid [long-chain fatty acid anion] (outside): CHEBI:57560; formula CO2R, charge -1; SMILES *C(=O)[O-]
- ADP [ADP(3−)]: CHEBI:456216; formula C10H12N5O10P2, charge -3; SMILES Nc1ncnc2c1ncn2[C@@H]1O[C@H](COP(=O)([O-])OP(=O)([O-])[O-])[C@@H](O)[C@H]1O
- phosphate [hydrogenphosphate]: CHEBI:43474; formula HO4P, charge -2; SMILES O=P([O-])([O-])O
- H(+) [hydron]: CHEBI:15378; formula H, charge 1; SMILES [H+]
Reaction SMILES (left to right): *C(=O)[O-].NC1=NC=NC2=C1N=CN2[C@@H]1O[C@H](COP(=O)([O-])OP(=O)([O-])OP(=O)([O-])[O-])[C@@H](O)[C@H]1O.[H]O[H]>>*C(=O)[O-].NC1=NC=NC2=C1N=CN2[C@@H]1O[C@H](COP(=O)([O-])OP(=O)([O-])[O-])[C@@H](O)[C@H]1O.O=P([O-])([O-])O.[H+]
Status: approved, transport across a membrane, chemically balanced.
Cross-references: Reactome R-HSA-382575.4
General form of 6 reaction(s):
- docosanoate(in) + ATP + H2O = docosanoate(out) + ADP + phosphate + H(+) (RHEA:67092)
- 2,6,10,14-tetramethylpentadecanoate(in) + ATP + H2O = 2,6,10,14-tetramethylpentadecanoate(out) + ADP + phosphate + H(+) (RHEA:67688)
- hexadecanedioate(in) + ATP + H2O = hexadecanedioate(out) + ADP + phosphate + H(+) (RHEA:67692)
- (4Z,7Z,10Z,13Z,16Z,19Z)-docosahexaenoate(in) + ATP + H2O = (4Z,7Z,10Z,13Z,16Z,19Z)-docosahexaenoate(out) + ADP + phosphate + H(+) (RHEA:67704)
- (5Z,8Z,11Z,14Z,17Z)-eicosapentaenoate(in) + ATP + H2O = (5Z,8Z,11Z,14Z,17Z)-eicosapentaenoate(out) + ADP + phosphate + H(+) (RHEA:67708)
- 3,7,11,15-tetramethylhexadecanoate(in) + ATP + H2O = 3,7,11,15-tetramethylhexadecanoate(out) + ADP + phosphate + H(+) (RHEA:86875)

Enzymes curated in Swiss-Prot (3 proteins, 3 organisms):
- Homo sapiens (Human): ABCD3, ATP-binding cassette sub-family D member 3 (P28288; physiological direction left-to-right; curator inference; PMID:24333844, PMID:29397936, PMID:39223112, PMID:41428872)
- Mus musculus (Mouse): Abcd3, ATP-binding cassette sub-family D member 3 (P55096; physiological direction left-to-right; by similarity)
- Rattus norvegicus (Rat): Abcd3, ATP-binding cassette sub-family D member 3 (P16970; physiological direction left-to-right; by similarity)

Literature: PMID:24333844
